Automatic matches of the figure's words to Homo sapiens gene names (unchecked): PDGFRA, ERBB4, ERBB2, ERBB3, MTOR, ATM, ULK1, EIF2A, ATG13, ATG5
Automatic matches of the figure's words to Mus musculus gene names (unchecked): Pdgfra, Erbb4, Erbb2, Erbb3, ras, Mtor, Atm, Ulk1, Eif2a, Atg13, Atg5

Caption: A simplified model of the molecular pathways by which neratinib and valproate combine to kill cancer cells. As an HDAC inhibitor, sodium valproate causes DNA damage. This activates an ATM–AMPK pathway that inactivates mTOR, activated ULK1, and results in ATG13 phosphorylation and autophagosome formation. Neratinib both inhibits and downregulates the expression of ERBB family receptors as well as other fellow-traveler RTKs and mutant RAS proteins. Sodium valproate enhances HSP90 and GRP78 acetylation which reduces chaperone activity and neratinib reduces the protein levels of HSP90 and GRP78; this results in an endoplasmic reticulum stress response, phosphorylation of eIF2α, and increased expression of Beclin1 and ATG5, that in turn facilitate autophagosome formation. Cathepsin B, from autolysosomes both cleaves BID to cause mitochondrial dysfunction and acts as a direct cell killing protease. Elevated ER stress signaling reduces MCL-1 and BCL-XL levels which facilitates AIF release and AIF translocation to the nucleus where it executes the tumor cell.
Paper: Unconventional Approaches to Modulating the Immunogenicity of Tumor Cells. Laurence Booth, et al. Adv Cancer Res. 2018;137:1-15. PMC6311107, F4
Pathway figure: Simplified model of the molecular pathways by which neratinib and valproate combine to kill cancer cells
